Bruton’s Tyrosine Kinase (BTK) Inhibitors and Autoimmune Diseases: Making Sense of BTK Inhibitor Specificity Profiles and Recent Clinical Trial Successes and Failures
Bruton’s Tyrosine Kinase (BTK) Inhibitors and Autoimmune Diseases: Making Sense of BTK Inhibitor Specificity Profiles and Recent Clinical Trial Successes and Failures. Garth E. Ringheim, et al. Front Immunol. 2021;12:662223. PMC8595937, F1

“Chemotaxis_CXCL12/CXCR4-induced chemotaxis of immune cells”. Illustration generated with MetaCore pathway analysis tool indicating the involvement of BTK and disease biomarkers to induce chemotactic response in immune cells leading to cell adhesion and cell migration. Data overlaid onto the pathway map are represented as thermometers which typically would indicate the level of over/under expression of a gene. Thermometer 1 represents SJ biomarkers, thermometer 2 represents MS biomarkers, thermometer 3 represents SLE biomarkers, and thermometer 4 represents RA biomarkers. For demonstration purposes, each of these biomarkers was given a value of 1.

Possible Homo sapiens genes, matched automatically to the figure's text: CXCL12, CXCR4, CAT, CRK, PXN, CSK, FYN, NCK1, BCAR1, PLEKHG2, ITK, CDC42, PAK2, ACTG1, RHO, RAC1, PAK1, CFL2, ZAP70, VAV1, ROCK1, JAK3, JAK2, TLN1, PLD1, RAP1A, VCL, RASSF5, BTK, ICAM1
